EC 1.10.3.2: laccase (BRENDA) (part 8 of 24)
Reaction: 4 benzenediol +

Protein in Coprinus comatus: lac2 (H9C4A2), lac1 (H9C4A3) (lac2 (H9C4A2): lac2; gene lac2; lac1 (H9C4A3): lac1; genes lac1) [Bao 2013]; laccase (X5JA14), laccase (X5JAK9) (laccase (X5JA14): isoenzyme laccase 3; laccase (X5JAK9): isoenzyme laccase 4) [Gu 2014]
Substrates and products in Coprinus comatus: 2,2'-azino-bis(3-ethylbenzthiazoline-6-sulfonic acid) + O2 -> ? [Bao 2013]; 2,6-dimethylphenol + O2 -> ? [Bao 2013, Gu 2014]; 4 2,2'-azino-bis(3-ethylbenzthiazoline-6-sulfonic acid) + O2 -> ? [Bao 2013]; 4 2,6-dimethylphenol + O2 -> ? [Bao 2013]; 4 guaiacol + O2 -> ? [Bao 2013]; 4 syringaldazine + O2 -> ? [Bao 2013]; guaiacol + O2 -> ? [Bao 2013, Gu 2014]; the enzyme shows dye decolorization potential, overview [Bao 2013]; syringaldazine + O2 -> ? [Bao 2013, Gu 2014]; 2,2'-azino-bis-(3-ethylbenzthiazoline-6-sulfonic acid) + O2 -> ? [Gu 2014]; Lac3 exhibits higher decolorization efficiency than Lac4 for eleven out of thirteen different dyes. Mild synergistic decolorization by the laccases isoenzymes Lac 3 and Lac4 is observed for triphenylmethane dyes but not for anthraquinone and azo dyes [Gu 2014]
Metals and ions in Coprinus comatus: Fe2+ (slightly activating) [Bao 2013]; K+ (slightly activating) [Bao 2013]; NH4+ (slightly activating) [Bao 2013]; metal ions such as Ca2+, Mg2+, Co2+, Zn2+, Mn2+ and Cu2+ have slight or even no effect on the activities of laccase isoenzyme Lac4 [Gu 2014]; metal ions such as Ca2+, Mg2+, Co2+, Zn2+, Mn2+ and Cu2+ have slight or even no effect on the activities of laccase isoenzymes Lac3 and Lac4 [Gu 2014]
Inhibitors (-) in Coprinus comatus: DTT (complete inhibition at 5 mM) [Bao 2013]; NaN3 (complete inhibition at 5 mM) [Bao 2013]; dithiothreitol (0.1 mM, complete inactivation; 0.1 mM, complete inactivation) [Gu 2014]; EDTA (50 mM, 70% loss of activity, laccase 3; 50 mM, 80% loss of activity, laccase 4) [Gu 2014]; isoenzyme Lac4 is resistant to SDS, and retains 43.08% activity in the presence of 100 mM SDS; isoenzymes Lac3 is resistant to SDS, and retains 31.86% activity in the presence of 100 mM SDS [Gu 2014]
KM in Coprinus comatus: 0.014 mM for 2,2'-azino-bis(3-ethylbenzthiazoline-6-sulfonic acid) (pH 4.5, 40°C, recombinant Lac1) [Bao 2013]; 0.034 mM for 2,2'-azino-bis(3-ethylbenzthiazoline-6-sulfonic acid) (pH 4.5, 40°C, recombinant Lac1) [Bao 2013]; 4.317 mM for 2,2'-azino-bis(3-ethylbenzthiazoline-6-sulfonic acid) (pH 4.5, 40°C, recombinant Lac1) [Bao 2013]; 7.611 mM for 2,2'-azino-bis(3-ethylbenzthiazoline-6-sulfonic acid) (pH 4.5, 40°C, recombinant Lac1) [Bao 2013]; 0.087 mM for syringaldazine (pH 4.5, 40°C, isoenzyme Lac3) [Gu 2014]; 0.136 mM for 2,2'-azino-bis-(3-ethylbenzthiazoline-6-sulfonic acid) (pH 4.5, 40°C, isoenzyme Lac3) [Gu 2014]; 0.204 mM for syringaldazine (pH 4.5, 40°C, isoenzyme Lac4) [Gu 2014]; 0.205 mM for 2,2'-azino-bis-(3-ethylbenzthiazoline-6-sulfonic acid) (pH 4.5, 40°C, isoenzyme Lac4) [Gu 2014]; 0.455 mM for guaiacol (pH 4.5, 40°C, isoenzyme Lac4) [Gu 2014]; 1.114 mM for guaiacol (pH 4.5, 40°C, isoenzyme Lac3) [Gu 2014]; 1.374 mM for 2,6-dimethylphenol (pH 4.5, 40°C, isoenzyme Lac3) [Gu 2014]; 7.131 mM for 2,6-dimethylphenol (pH 4.5, 40°C, isoenzyme Lac4) [Gu 2014]
kcat in Coprinus comatus: 0.6 s-1 for 2,2'-azino-bis(3-ethylbenzthiazoline-6-sulfonic acid) (pH 4.5, 40°C, recombinant Lac1) [Bao 2013]; 1.15 s-1 for 2,2'-azino-bis(3-ethylbenzthiazoline-6-sulfonic acid) (pH 4.5, 40°C, recombinant Lac1) [Bao 2013]; 7.67 s-1 for 2,2'-azino-bis(3-ethylbenzthiazoline-6-sulfonic acid) (pH 4.5, 40°C, recombinant Lac1) [Bao 2013]; 15.93 s-1 for 2,2'-azino-bis(3-ethylbenzthiazoline-6-sulfonic acid) (pH 4.5, 40°C, recombinant Lac1) [Bao 2013]; 0.196 s-1 for guaiacol (pH 4.5, 40°C, isoenzyme Lac4) [Gu 2014]; 0.307 s-1 for 2,6-dimethylphenol (pH 4.5, 40°C, isoenzyme Lac3) [Gu 2014]; 0.418 s-1 for guaiacol (pH 4.5, 40°C, isoenzyme Lac3) [Gu 2014]; 1.467 s-1 for 2,2'-azino-bis-(3-ethylbenzthiazoline-6-sulfonic acid) (pH 4.5, 40°C, isoenzyme Lac4) [Gu 2014]; 1.468 s-1 for 2,6-dimethylphenol (pH 4.5, 40°C, isoenzyme Lac4) [Gu 2014]; 3.485 s-1 for 2,2'-azino-bis-(3-ethylbenzthiazoline-6-sulfonic acid) (pH 4.5, 40°C, isoenzyme Lac3) [Gu 2014]; 31.96 s-1 for syringaldazine (pH 4.5, 40°C, isoenzyme Lac3) [Gu 2014]; 44.71 s-1 for syringaldazine (pH 4.5, 40°C, isoenzyme Lac4) [Gu 2014]
kcat/KM in Coprinus comatus: 0.15 mM-1 s-1 for 2,2'-azino-bis(3-ethylbenzthiazoline-6-sulfonic acid) (pH 4.5, 40°C, recombinant Lac1) [Bao 2013]; 1.78 mM-1 s-1 for 2,2'-azino-bis(3-ethylbenzthiazoline-6-sulfonic acid) (pH 4.5, 40°C, recombinant Lac1) [Bao 2013]; 42.55 mM-1 s-1 for 2,2'-azino-bis(3-ethylbenzthiazoline-6-sulfonic acid) (pH 4.5, 40°C, recombinant Lac1) [Bao 2013]; 465.8 mM-1 s-1 for 2,2'-azino-bis(3-ethylbenzthiazoline-6-sulfonic acid) (pH 4.5, 40°C, recombinant Lac1) [Bao 2013]; 0.375 mM-1 s-1 for guaiacol (pH 4.5, 40°C, isoenzyme Lac3) [Gu 2014]; 0.503 mM-1 s-1 for guaiacol (pH 4.5, 40°C, isoenzyme Lac4) [Gu 2014]; 7.167 mM-1 s-1 for 2,2'-azino-bis-(3-ethylbenzthiazoline-6-sulfonic acid) (pH 4.5, 40°C, isoenzyme Lac4) [Gu 2014]; 25.625 mM-1 s-1 for 2,2'-azino-bis-(3-ethylbenzthiazoline-6-sulfonic acid) (pH 4.5, 40°C, isoenzyme Lac3) [Gu 2014]; 219.6 mM-1 s-1 for syringaldazine (pH 4.5, 40°C, isoenzyme Lac4) [Gu 2014]; 367.36 mM-1 s-1 for syringaldazine (pH 4.5, 40°C, isoenzyme Lac3) [Gu 2014]
Post-translational modification in Coprinus comatus: glycoprotein (when expressed in Pichia pastoris, the recombinant laccase is hyperglycosylated) [Gu 2014]
Subunits in Coprinus comatus: x * 70000, isoenzyme Lac4 [Gu 2014]; x * 75000, isoenzyme Lac3 [Gu 2014]
pH optimum in Coprinus comatus: 3 (with substrate 2,2'-azino-bis(3-ethylbenzthiazoline-6-sulfonic acid), recombinant Lac1) [Bao 2013]; 5.5 (with substrate 2,6-dimethylphenol, recombinant Lac1) [Bao 2013]; 6 (with substrates guaiacol and syringaldazine, recombinant Lac1) [Bao 2013]; 3 (substrate: 2,2'-azino-bis-(3-ethylbenzthiazoline-6-sulfonic acid), isoenzyme Lac3) [Gu 2014]; 3 (substrate: 2,2'-azino-bis-(3-ethylbenzthiazoline-6-sulfonic acid), isoenzyme Lac4) [Gu 2014]; 5 (substrate: 2,6-dimethylyphenol, isoenzyme Lac3) [Gu 2014]; 5 (substrate: guaiacol, isoenzyme Lac3) [Gu 2014]; 5.5 (substrate: syringaldazine, isoenzyme Lac3) [Gu 2014]; 5.5 (substrate: syringaldazine, isoenzyme Lac4) [Gu 2014]; 6 (substrate: 2,6-dimethylyphenol, isoenzyme Lac4) [Gu 2014]; 6 (substrate: guaiacol, isoenzyme Lac4) [Gu 2014]
Temperature optimum in Coprinus comatus: 50 °C (with substrates syringaldazine, recombinant Lac1) [Bao 2013]; 55 °C (with substrates guaiacol, recombinant Lac1) [Bao 2013]; 65 °C (with substrate 2,2'-azino-bis(3-ethylbenzthiazoline-6-sulfonic acid), recombinant Lac1) [Bao 2013]; 70 °C (with substrate 2,6-dimethylphenol, recombinant Lac1) [Bao 2013]; 50 °C (substrate: guaiacol, isoenzyme Lac3) [Gu 2014]; 60 °C (substrate: 2,2'-azino-bis-(3-ethylbenzthiazoline-6-sulfonic acid), isoenzyme Lac4) [Gu 2014]; 60 °C (substrate: 2,6-dimethylyphenol, isoenzyme Lac3) [Gu 2014]; 60 °C (substrate: guaiacol, isoenzyme Lac4) [Gu 2014]; 60 °C (substrate: syringaldazine, isoenzyme Lac3) [Gu 2014]; 65 °C (substrate: 2,2'-azino-bis-(3-ethylbenzthiazoline-6-sulfonic acid), isoenzyme Lac3) [Gu 2014]; 65 °C (substrate: 2,6-dimethylyphenol, isoenzyme Lac4) [Gu 2014]; 65 °C (substrate: syringaldazine, isoenzyme Lac4) [Gu 2014]
pI in Coprinus comatus: 5.16 (isoenzyme Lac3) [Gu 2014]; 5.8 (isoenzyme Lac4) [Gu 2014]
Thermal stability in Coprinus comatus: 50 °C (recombinant laccase is stable at temperatures below 50°C) [Gu 2014]
Cloning in Coprinus comatus: gene lac2, DNA and amino acid sequence determination and analysis [Bao 2013]; genes lac1 and lac2, DNA and amino acid sequence determination and analysis, expression of Lac1 in Pichia pastoris [Bao 2013]; expression in in Pichia pastoris by fusing an additional ten amino acids (Thr-Pro-Phe-Pro-Pro-Phe-Asn-Thr-Asn-Ser) tag at N-terminus [Gu 2014]
Purification in Coprinus comatus: recombinant enzyme Lac1 from Pichia pastoris by ultrafiltration, anion exchange chromatography, ultrafiltration, and gel filtration [Bao 2013]; recombinant enzyme [Gu 2014]
Names used in Coprinus comatus: LAC1 [Bao 2013]; Lac2 [Bao 2013]; LAC3 [Gu 2014]; Lac4 [Gu 2014]

Protein in Coriolopsis trogii: studied in [Garzillo 2001, Ai 2015]; A0A140CWW4 [Campos 2016]
Substrates and products in Coriolopsis trogii: 2,2'-azino-bis-(3-ethylbenzthiazoline-6-sulfonic acid) + O2 -> ? [Ai 2015, Campos 2016]; 2,6-dimethoxyphenol + O2 -> ? [Ai 2015, Campos 2016]; catechol + O2 -> ? [Ai 2015]; ferulic acid + O2 -> ? [Ai 2015]; guaiacol + O2 -> ? [Ai 2015]; hydroquinone + O2 -> ? [Ai 2015]; a high-molecular-weight kraft lignin iss effectively polymerized by the enzyme [Ai 2015]; phloroglucinol + O2 -> ? [Ai 2015]; pyrogallol + O2 -> ? [Ai 2015]; syringaldazine + O2 -> ? [Ai 2015]; the enzyme is capable of decolorizing between 50% and 100% of indigoid, triarylmethane, azoic and anthraquinonic synthetic dyes in the presence of the natural redox mediator acetosyringone within 2 h of incubation at pH 6 and 70°C [Campos 2016]
Metals and ions in Coriolopsis trogii: copper (3-4 gatom Cu per mol) [Garzillo 2001]; Cu2+ (contains a type III binuclear Cu2+ center and a type I Cu2+ center) [Ai 2015]; Cu2+ (multicopper enzyme) [Campos 2016]
Inhibitors (-) in Coriolopsis trogii: AlCl3 (10 mM, 40% inhibition) [Ai 2015]; CaCl2 (10 mM, 31% inhibition) [Ai 2015]; CoSO4 (10 mM, 9% inhibition) [Ai 2015]; CuSO4 (10 mM, 19% inhibition) [Ai 2015]; dithiothreitol (0.1 mM, complete inhibition) [Ai 2015]; EDTA (10 mM, 6% inhibition) [Ai 2015]; FeCl3 (5 mM, complete inhibition) [Ai 2015]; KCl (10 mM, 21% inhibition) [Ai 2015]; KI (5 mM, 25% inhibition) [Ai 2015]; MgSO4 (10 mM, 6% inhibition) [Ai 2015]; MnSO4 (10 mM, 8% inhibition) [Ai 2015]; NaCl (10 mM, 17% inhibition) [Ai 2015]; NaF (0.1 mM, 75% inhibition) [Ai 2015]; NaN3 (0.1 mM, complete inhibition) [Ai 2015]; SDS (5 mM, 46% inhibition) [Ai 2015]; ZnSO4 (10 mM, 0.5% inhibition) [Ai 2015]
KM in Coriolopsis trogii: 0.00673 mM for syringaldazine (pH 4.0, 25°C) [Ai 2015]; 0.00732 mM for 2,2'-azino-bis-(3-ethylbenzthiazoline-6-sulfonic acid) (pH 4.0, 25°C) [Ai 2015]; 0.302 mM for 2,6-dimethoxyphenol (pH 4.0, 25°C) [Ai 2015]; 0.552 mM for guaiacol (pH 4.0, 25°C) [Ai 2015]; 0.25 mM for 2,2'-azino-bis-(3-ethylbenzthiazoline-6-sulfonic acid) (pH 4, 30°C) [Campos 2016]; 2.095 mM for 2,6-dimethoxyphenol (pH 4, 30°C) [Campos 2016]
kcat in Coriolopsis trogii: 21.1 s-1 for guaiacol (pH 4.0, 25°C) [Ai 2015]; 35.9 s-1 for syringaldazine (pH 4.0, 25°C) [Ai 2015]; 50.3 s-1 for 2,6-dimethoxyphenol (pH 4.0, 25°C) [Ai 2015]; 260 s-1 for 2,2'-azino-bis-(3-ethylbenzthiazoline-6-sulfonic acid) (pH 4.0, 25°C) [Ai 2015]; 329 s-1 for 2,6-dimethoxyphenol (pH 4, 30°C) [Campos 2016]; 399 s-1 for 2,2'-azino-bis-(3-ethylbenzthiazoline-6-sulfonic acid) (pH 4, 30°C) [Campos 2016]
kcat/KM in Coriolopsis trogii: 38 mM-1 s-1 for guaiacol (pH 4.0, 25°C) [Ai 2015]; 170 mM-1 s-1 for 2,6-dimethoxyphenol (pH 4.0, 25°C) [Ai 2015]; 5360 mM-1 s-1 for syringaldazine (pH 4.0, 25°C) [Ai 2015]; 35519 mM-1 s-1 for 2,2'-azino-bis-(3-ethylbenzthiazoline-6-sulfonic acid) (pH 4.0, 25°C) [Ai 2015]; 157 mM-1 s-1 for 2,6-dimethoxyphenol (pH 4, 30°C) [Campos 2016]; 1596 mM-1 s-1 for 2,2'-azino-bis-(3-ethylbenzthiazoline-6-sulfonic acid) (pH 4, 30°C) [Campos 2016]
Specific activity in Coriolopsis trogii: 9.1 µmol/min/mg (substrate: poyrogallol, pH 4.0, 25°C) [Ai 2015]; 13.2 µmol/min/mg (substrate: catechol, pH 4.0, 25°C) [Ai 2015]; 15.8 µmol/min/mg (substrate: syringaldazine, pH 4.0, 25°C) [Ai 2015]; 16.7 µmol/min/mg (substrate: guaiacol, pH 4.0, 25°C) [Ai 2015]; 23.5 µmol/min/mg (substrate: 2,6-dimethoxyphenol, pH 4.0, 25°C) [Ai 2015]; 36.9 µmol/min/mg (substrate: hydroquinone, pH 4.0, 25°C) [Ai 2015]; 39.7 µmol/min/mg (substrate: ferulic acid, pH 4.0, 25°C) [Ai 2015]; 50.1 µmol/min/mg (substrate: phloroglucinol, pH 4.0, 25°C) [Ai 2015]; 148 µmol/min/mg (substrate: 2,2'-azino-bis-(3-ethylbenzthiazoline-6-sulfonic acid), pH 4.0, 25°C) [Ai 2015]
Localisation in Coriolopsis trogii: extracellular [Campos 2016]
Source tissue in Coriolopsis trogii: mycelium [Garzillo 2001]
Subunits in Coriolopsis trogii: monomer (1 * 53000, SDS-PAGE) [Garzillo 2001]; 3D homology models [Garzillo 2001]; monomer (1 * 64000, SDS-PAGE) [Ai 2015]
Molecular weight in Coriolopsis trogii: 53000 Da (gel filtration) [Garzillo 2001]; 54000 Da (gel filtration) [Ai 2015]
pH optimum in Coriolopsis trogii: 2.2 (substrate: 2,2'-azino-bis-(3-ethylbenzthiazoline-6-sulfonic acid)) [Ai 2015]; 3 (substrate: 2,6-dimethoxyphenol) [Ai 2015]; 4 (substrate: guaiacol) [Ai 2015]; 4.5 (substrate: syringaldazine) [Ai 2015]; 3.5 (substrate: 2,2'-azino-bis-(3-ethylbenzthiazoline-6-sulfonic acid)) [Campos 2016]; 4 (substrate: 2,6-dimethoxyphenol) [Campos 2016]
Temperature optimum in Coriolopsis trogii: 70 °C [Ai 2015]; 50 °C [Campos 2016]
Temperature range in Coriolopsis trogii: 25-80 °C (25°C: 29% of maximal activity, 80°C: about 70% of maximal activity) [Ai 2015]; 40-75 °C (maximum activity at 50°C, retaining more than 80% of activity at temperatures between 60°C and 75°C, but less than 55% of activity at temperatures below 40°C) [Campos 2016]
pH stability in Coriolopsis trogii: 4 (24 h, 25°C, about 60% loss of activity) [Ai 2015]; 6-9 (24 h, 25°C, stable) [Ai 2015]; 10 (24 h, 25°C, about 65% loss of activity) [Ai 2015]; 6-7 (25°C, no decrease of activity for at least 5 days) [Campos 2016]
Thermal stability in Coriolopsis trogii: 60 °C (half-life: 1.6 h) [Ai 2015]; 60 °C (the enzyme retains 100% of its initial activity after 3 h of incubation) [Campos 2016]; 70 °C (half-life: 45 min) [Campos 2016]
Cloning in Coriolopsis trogii: expression of lcc3 gene in Komagataella (i.e. Pichia) pastoris [Campos 2016]
Application in Coriolopsis trogii: industry (potential use of the laccase in lignin modification) [Ai 2015]; synthesis (potential use of the laccase in lignin modification) [Ai 2015]; environmental protection (laccase can be efficiently used to decolorize synthetic dye and is a suitable candidate for the treatment of wastewater from industrial effluents) [Campos 2016]

Protein in Fomitopsis pinicola: studied in [Park 2014]; LCC2 (S8FGV1), LCC1 (S8FIE4) [Csarman 2021]
Substrates and products in Fomitopsis pinicola: 2,2'-azino-bis-(3-ethylbenzthiazoline-6-sulfonic acid) + O2 -> ? [Park 2014]; 2,6-dimethoxyphenol + O2 -> ? (7.1% compared to the activity with 2,2'-azino-bis-(3-ethylbenzthiazoline-6-sulfonic acid)) [Park 2014]; guaiacol + O2 -> ? (1.4% compared to the activity with 2,2'-azino-bis-(3-ethylbenzthiazoline-6-sulfonic acid)) [Park 2014]; o-tolidine + O2 -> ? (9.0% compared to the activity with 2,2'-azino-bis-(3-ethylbenzthiazoline-6-sulfonic acid)) [Park 2014]; syringaldazine + O2 -> ? (0.5% compared to the activity with 2,2'-azino-bis-(3-ethylbenzthiazoline-6-sulfonic acid)) [Park 2014]; 2,2'-azino-bis(3-ethylbenzothiazoline-6-sulfonic acid) + O2 -> ? [Csarman 2021]; 2,6-dimethoxyphenol + O2 -> ? [Csarman 2021]; guaiacol + O2 -> 6-methoxycyclohexa-2,4-dienone + H2O [Csarman 2021]
Metals and ions in Fomitopsis pinicola: Al3+ (1 mM, 1.1fold activation) [Park 2014]; Ba2+ (1 mM, 1.15fold activation) [Park 2014]; Ca2+ (1 mM, 1.24fold activation) [Park 2014]; Cu2+ (1 mM, 1.38fold activation) [Park 2014]; K+ (1 mM, 1.3fold activation) [Park 2014]; Mg2+ (1 mM, 1.16fold activation) [Park 2014]; Mn2+ (1 mM, 1.3fold activation) [Park 2014]; Ni2+ (1 mM, 1.3fold activation) [Park 2014]
Activators (+) in Fomitopsis pinicola: acetic acid (FpLcc2 is activated by acetic acid up to 3.7times. This activation effect is much more pronounced at pH 5.0 compared to pH 3.0 and can already be observed at a concentration of 1 mM) [Csarman 2021]
Inhibitors (-) in Fomitopsis pinicola: Al3+ (5 mM, 44% inhibition) [Park 2014]; Ba2+ (5 mM, 27% inhibition) [Park 2014]; Ca2+ (5 mM, 17% inhibition) [Park 2014]; Co2+ (1 mM, complete inhibition) [Park 2014]; Cu2+ (10 mM, 25% inhibition) [Park 2014]; Mg2+ (5 mM, 34% inhibition) [Park 2014]; Mn2+ (5 mM, 20% inhibition) [Park 2014]; NaN3 [Park 2014]; Ni2+ (5 mM, 25% inhibition) [Park 2014]; SDS [Park 2014]; Citric acid [Csarman 2021]; oxalic acid [Csarman 2021]
KM in Fomitopsis pinicola: 0.28 mM for 2,2'-azino-bis-(3-ethylbenzthiazoline-6-sulfonic acid) (pH 3.0, 30°C) [Park 2014]; 0.0351 mM for 2,6-dimethoxyphenol (pH 5.0, 30°C) [Csarman 2021]; 0.0509 mM for 2,2'-azino-bis(3-ethylbenzothiazoline-6-sulfonic acid) (pH 5.0, 30°C) [Csarman 2021]; 0.0595 mM for 2,2'-azino-bis(3-ethylbenzothiazoline-6-sulfonic acid) (pH 3.0, 30°C) [Csarman 2021]; 0.448 mM for 2,6-dimethoxyphenol (pH 3.0, 30°C) [Csarman 2021]; 0.891 mM for guaiacol (pH 5.0, 30°C) [Csarman 2021]; 2.14 mM for guaiacol (pH 3.0, 30°C) [Csarman 2021]; 8.01 mM for 2,6-dimethoxyphenol (pH 5.0, 30°C) [Csarman 2021]; 20.1 mM for 2,2'-azino-bis(3-ethylbenzothiazoline-6-sulfonic acid) (pH 3.0, 30°C) [Csarman 2021]; 22.4 mM for 2,2'-azino-bis(3-ethylbenzothiazoline-6-sulfonic acid) (pH 5.0, 30°C) [Csarman 2021]; 64.4 mM for 2,6-dimethoxyphenol (pH 3.0, 30°C) [Csarman 2021]; 918 mM for guaiacol (pH 5.0, 30°C) [Csarman 2021]; 1790 mM for guaiacol (pH 3.0, 30°C) [Csarman 2021]
kcat in Fomitopsis pinicola: 7.89 s-1 for 2,6-dimethoxyphenol (pH 5.0, 30°C) [Csarman 2021]; 13.2 s-1 for guaiacol (pH 5.0, 30°C) [Csarman 2021]; 14.8 s-1 for 2,6-dimethoxyphenol (pH 5.0, 30°C) [Csarman 2021]; 16.7 s-1 for guaiacol (pH 5.0, 30°C) [Csarman 2021]; 23.1 s-1 for 2,2'-azino-bis(3-ethylbenzothiazoline-6-sulfonic acid) (pH 5.0, 30°C) [Csarman 2021]; 42.6 s-1 for 2,2'-azino-bis(3-ethylbenzothiazoline-6-sulfonic acid) (pH 5.0, 30°C) [Csarman 2021]; 48 s-1 for guaiacol (pH 3.0, 30°C) [Csarman 2021]; 85.1 s-1 for guaiacol (pH 3.0, 30°C) [Csarman 2021]; 102 s-1 for 2,6-dimethoxyphenol (pH 3.0, 30°C) [Csarman 2021]; 155 s-1 for 2,6-dimethoxyphenol (pH 3.0, 30°C) [Csarman 2021]; 315 s-1 for 2,2'-azino-bis(3-ethylbenzothiazoline-6-sulfonic acid) (pH 3.0, 30°C) [Csarman 2021]; 409 s-1 for 2,2'-azino-bis(3-ethylbenzothiazoline-6-sulfonic acid) (pH 3.0, 30°C) [Csarman 2021]
kcat/KM in Fomitopsis pinicola: 0.181 mM-1 s-1 for guaiacol (pH 5.0, 30°C) [Csarman 2021]; 0.268 mM-1 s-1 for guaiacol (pH 3.0, 30°C) [Csarman 2021]; 14.8 mM-1 s-1 for guaiacol (pH 5.0, 30°C) [Csarman 2021]; 15.6 mM-1 s-1 for 2,2'-azino-bis(3-ethylbenzothiazoline-6-sulfonic acid) (pH 3.0, 30°C) [Csarman 2021]; 18.5 mM-1 s-1 for 2,6-dimethoxyphenol (pH 5.0, 30°C) [Csarman 2021]; 19.03 mM-1 s-1 for 2,2'-azino-bis(3-ethylbenzothiazoline-6-sulfonic acid) (pH 5.0, 30°C) [Csarman 2021]; 24.02 mM-1 s-1 for 2,6-dimethoxyphenol (pH 3.0, 30°C) [Csarman 2021]; 41.3 mM-1 s-1 for guaiacol (pH 3.0, 30°C) [Csarman 2021]; 225 mM-1 s-1 for 2,6-dimethoxyphenol (pH 5.0, 30°C) [Csarman 2021]; 228 mM-1 s-1 for 2,6-dimethoxyphenol (pH 3.0, 30°C) [Csarman 2021]; 455 mM-1 s-1 for 2,2'-azino-bis(3-ethylbenzothiazoline-6-sulfonic acid) (pH 5.0, 30°C) [Csarman 2021]; 6880 mM-1 s-1 for 2,2'-azino-bis(3-ethylbenzothiazoline-6-sulfonic acid) (pH 3.0, 30°C) [Csarman 2021]
Source tissue in Fomitopsis pinicola: mycelium [Park 2014]
Subunits in Fomitopsis pinicola: x * 92000, SDS-PAGE [Park 2014]
Molecular weight in Fomitopsis pinicola: 92000 Da (gel filtration) [Park 2014]
pH optimum in Fomitopsis pinicola: 3 [Park 2014]; 3 (pH-optima below 3, substrates: 2,2'-azino-bis(3-ethylbenzothiazoline-6-sulfonic acid) and 2,6-dimethoxyphenol) [Csarman 2021]; 3.5 (substrate: guaiacol) [Csarman 2021]
Temperature optimum in Fomitopsis pinicola: 80 °C [Park 2014]
pI in Fomitopsis pinicola: 3.8 [Park 2014]
pH stability in Fomitopsis pinicola: 1.5-11 (enzyme is relatively stable) [Park 2014]
Thermal stability in Fomitopsis pinicola: 40 °C (stable below) [Park 2014]
Storage in Fomitopsis pinicola: highest recovery of enzymatic activity after freezing and thawing is observed by storing both laccase in 50 mM sodium phosphate buffer at pH 8.0 with the addition of 30 % (w/v) glycerol and 3.0 % sucrose [Csarman 2021]
Cloning in Fomitopsis pinicola: heterologously produced using Trichoderma reesei QM9414 DELTAxyr1 as expression host [Csarman 2021]
Purification in Fomitopsis pinicola: purified to homogeneity by consecutive steps of hydrophobic interaction, anion exchange and size exclusion chromatography [Csarman 2021]
Application in Fomitopsis pinicola: degradation (laccase can be efficiently used to decolorize synthetic dye and help in waste water treatmen) [Park 2014]; environmental protection (laccase can be efficiently used to decolorize synthetic dye and help in waste water treatment) [Park 2014]
Names used in Fomitopsis pinicola: FpLcc1 [Csarman 2021]; FpLcc2 [Csarman 2021]

Protein in Cyathus bulleri: studied in [Salony 2006, Bertrand 2017]; Q8X1D1 (birds nest fungus) [Vasdev 2005]; lac (A8W7J6) [Salony 2008]
Substrates and products in Cyathus bulleri: 2,2'-azinobis(3-ethylbenzothiazoline-6-sulfonic acid) + O2 -> ? [Salony 2006, Vasdev 2005]; 4-hydroquinone + O2 -> ? [Salony 2006]; guaiacol + O2 -> ? (best substrate) [Salony 2006]; pyrogallol + O2 -> ? [Salony 2006]; 2,6-dimethoxyphenol + O2 -> 3,3',5,5'-tetramethoxy-4-diphenoquinone + H2O [Vasdev 2005]; 3,4-dihydroxybenzoic acid + O2 -> ? [Vasdev 2005]; ferulic acid + O2 -> ? [Vasdev 2005]; guaiacol + O2 -> ? [Vasdev 2005]; substrate specificity, overview, no activity with tyrosine, phenol, 2,4-dichlorophenol, and 5-sulphosalycylic acid [Vasdev 2005]; syringaldehyde + O2 -> ? [Vasdev 2005]; vanillin + O2 -> ? [Vasdev 2005]; 2,2'-azino-bis(3-ethylbenzthiazoline-6-sulfonic acid) + O2 -> ? [Salony 2008]; 2,2'-azino-bis-(3-ethylbenzthiazoline-6-sulfonate) + O2 -> ? [Salony 2008]; 2-methylphenol + O2 -> ? (i.e. guaiacol) [Salony 2008]; guaiacol + O2 -> ? + H2O [Salony 2008]
Metals and ions in Cyathus bulleri: Cu2+ (the gene sequence encodes copper-binding domains I and II) [Vasdev 2005]; no effect by EDTA [Vasdev 2005]; copper (the enzyme is denatured in the presence of a number of denaturing agents and refolded back to functional state with copper. In the folding experiments under alkaline conditions, zinc can replace copper in restoring 100% of laccase activity indicating the non-essential role of copper in this laccase) [Salony 2008]; Cu2+ (zinc can replace copper in restoring 100% of laccase activity indicating the non-essential role of copper in this laccase) [Salony 2008]; Zn2+ (zinc can replace copper in restoring 100% of laccase activity indicating the non-essential role of copper in this laccase) [Salony 2008]
Activators (+) in Cyathus bulleri: highest induction by 2,6-dimethylaniline, but also by 3,5-dihydroxybenzoic acid, guaiacol, 4-hydroxy-3-methoxycinnamic acid, calcium lignosulphonate, 2,5-dimethylaniline, 3,4-dimethylaniline, 3,4-dimethoxybenzaldehyde, 4-hydroxybenzaldehyde, and 2,6-dihydroxybenzoic acid, overview [Salony 2006]
Inhibitors (-) in Cyathus bulleri: 2-mercaptoethanol (competitive, complete inhibition) [Vasdev 2005]; cetyltrimethyl ammonium bromide (50% inhibition) [Vasdev 2005]; HgCl2 (competitive, complete inhibition) [Vasdev 2005]; KCN (competitive, complete inhibition) [Vasdev 2005]; NaN3 (competitive, complete inhibition) [Vasdev 2005]; SDS (competitive, complete inhibition) [Vasdev 2005]; 1-ethyl-3-(3-dimethylaminopropyl) carbodiimide (200 mM, 80% inhibition) [Salony 2008]; DTT (1 mM, complete inhibition) [Salony 2008]; EDTA (1 mM, 67% inhibition) [Salony 2008]; kojic acid (5 mM, complete inhibition) [Salony 2008]; L-cysteine (0.1 mM, complete inhibition) [Salony 2008]; p-coumaric acid (5 mM, 60% inhibition) [Salony 2008]; Sodium azide (0.05 M, complete inhibition) [Salony 2008]
Ki in Cyathus bulleri: inhibition kinetics [Salony 2008]
KM in Cyathus bulleri: 14 mM for ferulic acid (pH 5.2, 45°C) [Vasdev 2005]; 22 mM for guaiacol (pH 5.2, 45°C) [Vasdev 2005]; 48.6 mM for 2,2'-azinobis(3-ethylbenzothiazoline-6-sulfonic acid) (pH 5.2, 45°C) [Vasdev 2005]; 56 mM for 2,6-dimethoxyphenol (pH 5.2, 45°C) [Vasdev 2005]
kcat in Cyathus bulleri: 5.2 s-1 for ferulic acid (pH 5.2, 45°C) [Vasdev 2005]; 5.5 s-1 for guaiacol (pH 5.2, 45°C) [Vasdev 2005]; 95.6 s-1 for guaiacol (pH 5.2, 45°C) [Vasdev 2005]; 180 s-1 for 2,6-dimethoxyphenol (pH 5.2, 45°C) [Vasdev 2005]; 204 s-1 for 2,2'-azinobis(3-ethylbenzothiazoline-6-sulfonic acid) (pH 5.2, 45°C) [Vasdev 2005]
Specific activity in Cyathus bulleri: 4022 µmol/min/mg (purified enzyme) [Salony 2006]; 226 µmol/min/mg (purified enzyme) [Vasdev 2005]; 4000 µmol/min/mg (purified recombinant enzyme) [Salony 2008]
Source tissue in Cyathus bulleri: mycelium [Salony 2006, Vasdev 2005]
Post-translational modification in Cyathus bulleri: glycoprotein (16% carbohydrate content) [Salony 2006]
Subunits in Cyathus bulleri: monomer (1 * 58000, SDS-PAGE) [Salony 2006]; monomer (1 * 60000, SDS-PAGE) [Vasdev 2005]
Molecular weight in Cyathus bulleri: 58000 Da (gel filtration) [Salony 2006]; 60000 Da (gel filtration) [Vasdev 2005]
pH optimum in Cyathus bulleri: 5.5 [Salony 2006]; 5.2 [Vasdev 2005]; 4 [Salony 2008]
pH range in Cyathus bulleri: 3.5-9 [Salony 2006]; 2-6 (sharp decline in activity above pH 6.0) [Vasdev 2005]; 2-6 [Salony 2008]
Temperature optimum in Cyathus bulleri: 30 °C [Salony 2006]; 45 °C [Vasdev 2005]
pI in Cyathus bulleri: 3.7 (isoelectric focusing) [Vasdev 2005]
Thermal stability in Cyathus bulleri: 35 °C (half-life: 63 min) [Salony 2006]; 40 °C (half-life: 48 min) [Salony 2006]; 45 °C (half-life: 36 min) [Salony 2006]; 50 °C (half-life: 18 min) [Salony 2006]; 55 °C (loss of 80% activity, half-life: 12 min) [Salony 2006]; 60 °C (complete inactivation, half-life: 4 min) [Salony 2006]; 25-70 °C (stable at, inactivation above) [Vasdev 2005]; 80 °C (complete inactivation) [Vasdev 2005]
Storage in Cyathus bulleri: 4°C, purified enzyme, 50 mM citrate phosphate, pH 5.0, no loss in activity after 1 month [Vasdev 2005]
Cloning in Cyathus bulleri: DNA and amino acid sequence determination and analysis [Vasdev 2005]; DNA and amino acid sequence determination and analysis, expression in Escherichia coli [Salony 2008]; expression in Escherichia coli [Salony 2008, Bertrand 2017]
Purification in Cyathus bulleri: native enzyme 82fold from the culture filtrate after 7 days of growth of the mycelium, by ultrafiltration, anion exchange chromatography, and gel filtration [Salony 2006]; native enzyme 95.7fold to homogeneity by anion exchange chromatography and gel filtration [Vasdev 2005]; recombinant enzyme 82fold from Escherichia coli [Salony 2008]
Renaturation in Cyathus bulleri: the enzyme is denatured in the presence of a number of denaturing agents (EDTA, DTT and GdnHCl) and refolded back to functional state with copper. In the folding experiments under alkaline conditions, zinc can replace copper in restoring 100% of laccase activity [Salony 2008]; unfolding of the purified laccase, chemical reagents like 1-100 mM EDTA, 50-200 mM DTT and 1-6 M guanidinium hydrochloride, 100% activity is regained with 1 mM copper at pH 8.0 or by 1 mM Zn2+ at pH 5.5 [Salony 2008]
Names used in Cyathus bulleri: p-diphenol:oxygen oxidoreductase [Salony 2006]

References:
[Garzillo 2001] Garzillo, A.M.; Colao, M.C.; Buonocore, V.; Oliva, R.; Falcigno, L.; Saviano, M.; Santoro, A.M.; Zappala, R.; Bonomo, R.P.; Bianco, C.; Giardina, P.; Palmieri, G.; Sannia, G. Structural and kinetic characterization of native laccases from Pleurotus ostreatus, Rigidoporus lignosus, and Trametes trogii (2001), J. Protein Chem., 20, 191-201.
[Salony 2006] Salony, T.; Mishra, S.; Bisaria, V.S. Production and characterization of laccase from Cyathus bulleri and its use in decolourization of recalcitrant textile dyes (2006), Appl. Microbiol. Biotechnol., 71, 646-653.
[Vasdev 2005] Vasdev, K.; Dhawan, S.; Kapoor, R.K.; Kuhad, R.C. Biochemical characterization and molecular evidence of a laccase from the birds nest fungus Cyathus bulleri (2005), Fungal Genet. Biol., 42, 684-693.
[Salony 2008] Salony, J.L.; Garg, N.; Baranwal, R.; Chhabra, M.; Mishra, S.; Chaudhuri, T.K.; Bisaria, V.S. Laccase of Cyathus bulleri: structural, catalytic characterization and expression in Escherichia coli (2008), Biochim. Biophys. Acta, 1784, 259-268.
[Bao 2013] Bao, S.; Teng, Z.; Ding, S. Heterologous expression and characterization of a novel laccase isoenzyme with dyes decolorization potential from Coprinus comatus (2013), Mol. Biol. Rep., 40, 1927-1936.
[Bertrand 2017] Bertrand, B.; Martinez-Morales, F.; Trejo-Hernandez, M.R. Upgrading laccase production and biochemical properties strategies and challenges (2017), Biotechnol. Prog., 33, 1015-1034 .
[Park 2014] Park, N.; Park, S.S. Purification and characterization of a novel laccase from Fomitopsis pinicola mycelia (2014), Int. J. Biol. Macromol., 70, 583-589 .
[Ai 2015] Ai, M.Q.; Wang, F.F.; Huang, F. Purification and characterization of a thermostable laccase from Trametes trogii and its ability in modification of Kraft lignin (2015), J. Microbiol. Biotechnol., 25, 1361-1370 .
[Gu 2014] Gu, C.; Zheng, F.; Long, L.; Wang, J.; Ding, S. Engineering the expression and characterization of two novel laccase isoenzymes from Coprinus comatus in Pichia pastoris by fusing an additional ten amino acids tag at N-terminus (2014), PLoS ONE, 9, e93912 .
[Campos 2016] Campos, P.; Levin, L.; Wirth, S. Heterologous production, characterization and dye decolorization ability of a novel thermostable laccase isoenzyme from Trametes trogii BAFC 463 (2016), Process Biochem., 51, 895-903 .
[Csarman 2021] Csarman, F.; Obermann, T.; Zanjko, M.C.; Man, P.; Halada, P.; Seiboth, B.; Ludwig, R. Functional expression and characterization of two laccases from the brown rot Fomitopsis pinicola (2021), Enzyme Microb. Technol., 148, 109801 .